EC 1.8.1.9: thioredoxin-disulfide reductase (BRENDA) (part 15 of 22)

Localisation:
- chloroplast; Spinacia oleracea, Oryza sativa, Medicago truncatula, Arabidopsis sp., Arabidopsis thaliana, Chlorella vulgaris, Nicotiana benthamiana [Florencio 1988, Serrato 2004, Alkhalfioui 2006, Stenbaek 2008, Perez-Ruiz 2009a, Kirchsteiger 2009, Machida 2009, Lepistoe 2009, Jacquot 2009, Bernal-Bayard 2014, Perez-Ruiz 2014, Gonzalez 2019, Cejudo 2021]
- chloroplast (chloroplast stroma); Arabidopsis thaliana [Perez-Ruiz 2009b]
- chloroplast (thylakoid membrane); Arabidopsis thaliana [Nikkanen 2019]
- cytoplasm; Arabidopsis thaliana, Mus musculus, Saccharomyces cerevisiae [Reichheld 2005, Gray 2007, Zhang 2009]
- cytoplasm (TrxR-1(cyto)); Drosophila melanogaster [Missirlis 2002]
- cytoplasm (isoform TrxR1); Haemonchus contortus [Hudson 2010]
- cytoplasmic membrane; Homo sapiens [Schallreuter 1986]
- cytoplasmic membrane (associated); Homo sapiens [Schallreuter 1988]
- cytosol; Arabidopsis thaliana, Drosophila melanogaster, Mus musculus, Homo sapiens, Bos taurus, Rattus norvegicus, Plasmodium berghei, Saccharomyces cerevisiae, Euglena gracilis [Jacquot 1994, Sun 2001, Watabe 1999, Nalvarte 2004, Turanov 2006, Powis 2006, Omata 2006, Mura 2007, Reichheld 2007, Soerensen 2008, Lacey 2008, Hondal 2011, Javvadi 2010, Myers 2009, Kapoor 2009, Kapoor 2011, Snider 2010, Oliveira 2010, Yuan 2010, Wang 2013, Tamaki 2015]
- cytosol (TR1); Mus musculus [Turanov 2006]
- cytosol (TrxR1); Homo sapiens, Rattus norvegicus [Fang 2005]
- cytosol (isoform TR1); Rattus norvegicus, Mus musculus, Drosophila melanogaster, Homo sapiens [Sun 2001, Turanov 2010a, Turanov 2010b]
- cytosol (isoform TrxR1); Drosophila melanogaster, Homo sapiens, Rattus norvegicus [Missirlis 2002, Gorlatov 1999, Holmgren 2010, Sorrentino 2011, Rackham 2011]
- cytosol (isoform TrxR2); Homo sapiens [Vergara 2010]
- cytosol (isoform Txnrd1); Mus musculus, Rattus norvegicus [Conrad 2009, Mandal 2010]
- endoplasmic reticulum; Homo sapiens [Cao 2020]
- etioplast; Hordeum vulgare [Wulff 2011]
- extracellular; Cavia porcellus, Homo sapiens [Schallreuter 1986]
- hydrogenosome (TrxR isoform, TrxRh2, has no N-terminal targeting signal but is nonetheless efficiently targeted to hydrogenosomes); Trichomonas vaginalis [Mentel 2008]
- hydrogenosome (one of the two hydrogenosomal TrxR isoforms, TrxRh1, carries an N-terminal extension resembling known hydrogenosomal targeting signals); Trichomonas vaginalis [Mentel 2008]
- membrane (calveolar membrane); Mus musculus, Homo sapiens [Volonte 2009]
- membrane (the Grx domain of TXNRD1_v3 localizes first in the emerging protrusion and is then followed into the protrusions by actin and subsequently by tubulin. TXNRD1_v3 can guide actin polymerization in relation to cell membrane restructuring); Homo sapiens [Dammeyer 2008]
- mitochondrion; Drosophila melanogaster, Homo sapiens, Bos taurus, Arabidopsis thaliana, Caenorhabditis elegans, Mus musculus, Rattus norvegicus, Saccharomyces cerevisiae, Euglena gracilis [Sun 2001, Watabe 1999, Reichheld 2005, Nalvarte 2004, Lacey 2006, Biterova 2005, Inarrea 2007, Eckenroth 2007a, Eckenroth 2007b, Cao 2007, Reichheld 2007, Lacey 2008, Greetham 2009, Hondal 2011, Myers 2009, Rigobello 2010, Tamaki 2015, Kirkensgaard 2014, Ren 2018, Kameritsch 2021]
- mitochondrion (TR3); Mus musculus [Turanov 2006]
- mitochondrion (TrxR-1(mito)); Drosophila melanogaster [Missirlis 2002]
- mitochondrion (TrxR2); Homo sapiens, Rattus norvegicus [Fang 2005]
- mitochondrion (isoform TR2); Drosophila melanogaster, Mus musculus, Homo sapiens, Rattus norvegicus [Sun 2001, Turanov 2010b]
- mitochondrion (isoform TR3); Mus musculus, Rattus norvegicus [Sun 2001]
- mitochondrion (isoform TrxR2); Homo sapiens, Rattus norvegicus, Haemonchus contortus [Gorlatov 1999, Holmgren 2010, Sorrentino 2011, Vergara 2010, Hudson 2010, Rackham 2011]
- mitochondrion (isoform TrxR3 and TrxR1); Drosophila melanogaster [Missirlis 2002]
- mitochondrion (isoform Txnrd2); Mus musculus, Rattus norvegicus [Conrad 2009, Mandal 2010]
- nucleus (TrxR1); Homo sapiens, Rattus norvegicus [Fang 2005]
- nucleus (there is a higher nuclear expression of thioredoxin reductase 1 in proliferating cells than in nonproliferating cells); Mus musculus [Singh 2008]
- plasma membrane; Entamoeba histolytica, Homo sapiens [Arias 2008, Damdimopoulou 2009]
- plastid; Euglena gracilis [Tamaki 2015]
- soluble; Taenia crassiceps, Hordeum vulgare [Rendon 2004, Wulff 2011]

Source tissue:
- NCI-60 cell panel; Homo sapiens [Yan 2009]
- extensive alternative splicing occurs in the 5' region of TXNRD1. In total 21 different transcripts are identified, potentially encoding five isoforms of TrxR1 carrying alternative N-terminal domains; Homo sapiens [Rundlof 2004]
- not found in tegument of adult fluke; Fasciola hepatica [Maggioli 2004]
- A-2780 cell; Homo sapiens [Vergara 2010]
- A-549 cell; Homo sapiens [Rundlof 2004, Qiu 2008, Eriksson 2009, Prast-Nielsen 2010]
- A-549 cell (TXNRD1_v3 is induced by estradiol or testosterone treatments); Homo sapiens [Dammeyer 2008]
- A-549 cell (human lung non-small cell carcinoma); Homo sapiens [Yoo 2007]
- ACHN cell (human kidney renal cell carcinoma); Homo sapiens [Yoo 2007]
- adipose; Homo sapiens [Rundlof 2004]
- adrenal gland (cortex); Bos taurus [Watabe 1999]
- adult; Apis cerana cerana [Yang 2010a]
- B-lymphocyte (development and differentiation of the cells from transgenic mice lacking Txnrd2 expression is not significantly impaired); Mus musculus [Geisberger 2007]
- BEAS-2B cell; Homo sapiens [Myers 2009]
- blood plasma; Homo sapiens [Wang 2013]
- bone; Homo sapiens [Rundlof 2004]
- bone marrow; Homo sapiens [Matsuzaka 2005]
- brain; Homo sapiens, Sus scrofa, Mus musculus, Rattus norvegicus [Rundlof 2004, Liu 2008, Soerensen 2008, Turanov 2010a, Wagner 2010, Rigobello 2010, de Freitas 2011]
- brain (prolonged selenium-deficient diet in MsrA knockout mice lowers thioredoxin reductase activity); Mus musculus [Moskovitz 2007]
- breast cancer cell; Homo sapiens [Powis 2006]
- bronchial epithelial cell; Homo sapiens [Myers 2009]
- BxPC-3 cell; Homo sapiens [Yan 2009]
- Caco-2 cell; Homo sapiens [Bacon 2007]
- callus; Daucus carota [Johnson 1987]
- cerebrum; Rattus norvegicus [de Freitas 2011]
- commercial preparation; Rattus norvegicus [Parrilha 2014]
- COS-7 cell; Chlorocebus aethiops [Kang 2006]
- cotyledon (from dry and germinating seeds); Medicago truncatula [Alkhalfioui 2006]
- CWR-22 cell; Mus musculus [Singh 2008]
- EAhy 926 cell; Homo sapiens [Du 2009]
- EAhy926 cell; Homo sapiens [Liu 2009]
- embryo; Homo sapiens, Mus musculus [Rundlof 2004, Arner 2009]
- embryo (mouse embryos homozygous for a targeted null mutation of the txnrd1 gene, encoding the cytosolic thioredoxin reductase, are viable at embryonic day 8.5 (E8.5) but not at E9.5. Txnrd1 is required for correct patterning of the early embryo and progression to later development); Mus musculus [Bondareva 2007]
- embryonic stem cell; Homo sapiens [Rundlof 2004]
- endothelial cell; Homo sapiens [Liu 2009]
- erythrocyte (genetic polymorphisms in the human selenoprotein P gene is associated with differences in thioredoxin reductase 1 concentrations); Homo sapiens [Meplan 2007]
- esophagus; Homo sapiens [Matsuzaka 2005]
- eye; Homo sapiens [Rundlof 2004]
- FaDu cell; Homo sapiens [Javvadi 2010]
- fibroblast; Chlorocebus aethiops [Kang 2006]
- HCC-1937 cell (TXNRD1_v3 is induced by estradiol or testosterone treatments); Homo sapiens [Dammeyer 2008]
- HCT-116 cell; Homo sapiens [Chew 2010]
- HCT-116 cell (human colon cell adenocarcinoma); Homo sapiens [Yoo 2007]
- heart; Rattus norvegicus [Rigobello 2010]
- heart (transcription of TXNRD1 involves alternative splicing, leading to a number of transcripts also encoding isoforms of TrxR1 that differ from each other at their N-terminal domains. The TXNRD1_v3 isoform contains an atypical N-terminal glutaredoxin domain. Expression of the transcript of this isoform is found predominantly in testis but is also detected in ovary, spleen, heart, liver, kidney, and pancreas); Homo sapiens [Dammeyer 2008]
- HEK-293 cell; Homo sapiens [Damdimopoulou 2009, Carvalho 2011]
- HEK-293 cell (HEK-293 cells show low basal levels of TxnRd1); Homo sapiens [Javvadi 2010]
- HEK-293 cell (overexpression of TrxR1 inhibits migration of HEK-293 cells); Homo sapiens [Sroka 2007]
- HeLa cell; Homo sapiens [Lik-Shing Tsang 1981, Rundlof 2004, Fang 2005, Watson 2008, Qiu 2008, Du 2009, Tibodeau 2009, Javvadi 2010, Prast-Nielsen 2010, Lo 2009]
- HeLa cell (TXNRD1_v3 is induced by estradiol or testosterone treatments); Homo sapiens [Dammeyer 2008]
- HeLa cell (heparin affinity depends on the selenium content); Homo sapiens [Gorlatov 1999]
- HeLa cell (high and low affinity form with respect to heparin); Homo sapiens [Liu 1997, Gorlatov 1999]
- Hep-G2 cell; Homo sapiens [Qiu 2008, Bacon 2007, Qin 2015]
- Hepa-1c1c7 cell (Bach1 repression of ferritin and thioredoxin reductase1 is heme-sensitive in cells and in vitro and coordinates expression with heme oxygenase1, beta-globin, and NADP(H) quinone (oxido) reductase1); Mus musculus [Hintze 2007]
- hepatoma cell; Mus musculus [Wang 2007]
- HL-60 cell; Homo sapiens [Peng 2008]
- HT-1080 cell; Homo sapiens [Cao 2020]
- HUVEC cell; Homo sapiens [Huber 2008]
- K-562 cell; Homo sapiens [Peng 2008]
- keratinocyte; Homo sapiens, Cavia porcellus [Schallreuter 1989b, Schallreuter 1986, Matsuzaka 2005, Javvadi 2010]
- kidney; Chlorocebus aethiops, Rattus norvegicus, Mus musculus [Kang 2006, Crosley 2007, Wagner 2010, Rigobello 2010]
- kidney (HEK cell overeexpressing TrxR1); Homo sapiens [Xia 2003]
- kidney (lead exposure causes a marked increase in the thioredoxin reductase-1 activity in the kidney of rats. This is the only parameter affected by low lead doses both after acute and chronic exposure); Rattus norvegicus [Conterato 2007]

References:
[Schallreuter 1989b] Schallreuter, K.U.; Pittelkow, M.R.; Wood, J.M. EF-Hands calcium binding regulates the thioredoxin reductase/thioredoxin electron transfer in human keratinocytes (1989), Biochem. Biophys. Res. Commun., 162, 1311-1316.
[Schallreuter 1988] Schallreuter, K.U.; Wood, J.M. The activity and purification of membrane-associated thioredoxin reductase from human metastatic melanotic melanoma (1988), Biochim. Biophys. Acta, 967, 103-109.
[Florencio 1988] Florencio, F.J.; Yee, B.C.; Johnson, T.C.; Buchanan, B. An NADP/thioredoxin system in leaves: purification and characterization of NADP-thioredoxin reductase and thioredoxin h from spinach (1988), Arch. Biochem. Biophys., 266, 496-507.
[Johnson 1987] Johnson, T.C.; Cao, R.Q.; Kung, J.E.; Buchanan, B.B. Thioredoxin and NADP-thioredoxin reductase from cultured carrot cells (1987), Planta, 171, 321-331.
[Schallreuter 1986] Schallreuter, K.U.; Wood, J.M. The role of thioredoxin reductase in the reduction of free radicals at the surface of the epidermis (1986), Biochem. Biophys. Res. Commun., 136, 630-637.
[Lik-Shing Tsang 1981] Lik-Shing Tsang, M.; Weatherbee, J.A. Thioredoxin, glutaredoxin, and thioredoxin reductase from cultured HeLa cells (1981), Proc. Natl. Acad. Sci. USA, 78, 7478-7482.
[Jacquot 1994] Jacquot, J.P.; Rivera-Madrid, R.; Marinho, P.; Kollarova, M.; Le Marechal, P.; Miginiac-Maslow, M.; Meyer, Y. Arabidopsis thaliana NADPH thioredoxin reductase. cDNA characterization and expression of the recombinant protein in Escherichia coli (1994), J. Mol. Biol., 235, 1357-1363.
[Liu 1997] Liu, S.Y.; Stadtman, T. Heparin-binding properties of selenium-containing thioredoxin reductase from HeLa cells and human lung adenocarcinoma cells (1997), Proc. Natl. Acad. Sci. USA, 94, 6138-6141.
[Sun 2001] Sun, Q.A.; Zappacosta, F.; Factor, V.M.; Wirth, P.J.; Hatfield, D.L.; Gladyshev, V.N. Heterogeneity within animal thioredoxin reductases. Evidence for alternative first exon splicing (2001), J. Biol. Chem., 276, 3106-3114.
[Missirlis 2002] Missirlis, F.; Ulschmid, J.K.; Hirosawa-Takamori, M.; Gronke, S.; Schafer, U.; Becker, K.; Phillips, J.P.; Jackle, H. Mitochondrial and cytoplasmic thioredoxin reductase variants encoded by a single Drosophila gene are both essential for viability (2002), J. Biol. Chem., 277, 11521-11526.
[Watabe 1999] Watabe, S.; Makino, Y.; Ogawa, K.; Hiroi, T.; Yamamoto, Y.; Takahashi, S.Y. Mitochondrial thioredoxin reductase in bovine adrenal cortex its purification, properties, nucleotide/amino acid sequences, and identification of selenocysteine (1999), Eur. J. Biochem., 264, 74-84.
[Gorlatov 1999] Gorlatov, S.N.; Stadtman, T.C. Human selenium-dependent thioredoxin reductase from HeLa cells: properties of forms with differing heparin affinities (1999), Arch. Biochem. Biophys., 369, 133-142.
[Reichheld 2005] Reichheld, J.P.; Meyer, E.; Khafif, M.; Bonnard, G.; Meyer, Y. AtNTRB is the major mitochondrial thioredoxin reductase in Arabidopsis thaliana (2005), FEBS Lett., 579, 337-342.
[Nalvarte 2004] Nalvarte, I.; Damdimopoulos, A.E.; Spyrou, G. Human mitochondrial thioredoxin reductase reduces cytochrome c and confers resistance to complex III inhibition (2004), Free Radic. Biol. Med., 36, 1270-1278.
[Rundlof 2004] Rundlof, A.K.; Janard, M.; Miranda-Vizuete, A.; Arner, E.S.J. Evidence for intriguingly complex transcription of human thioredoxin reductase 1 (2004), Free Radic. Biol. Med., 36, 641-656.
[Xia 2003] Xia, L.; Nordman, T.; Olsson, J.M.; Damdimopoulos, A.; Bjorkhem-Bergman, L.; Nalvarte, I.; Eriksson, L.C.; Arner, E.S.; Spyrou, G.; Bjornstedt, M. The mammalian cytosolic selenoenzyme thioredoxin reductase reduces ubiquinone. A novel mechanism for defense against oxidative stress (2003), J. Biol. Chem., 278, 2141-2146.
[Serrato 2004] Serrato, A.J.; Perez-Ruiz, J.M.; Spinola, M.C.; Cejudo, F.J. A novel NADPH thioredoxin reductase, localized in the chloroplast, which deficiency causes hypersensitivity to abiotic stress in Arabidopsis thaliana (2004), J. Biol. Chem., 279, 43821-43827.
[Maggioli 2004] Maggioli, G.; Piacenza, L.; Carambula, B.; Carmona, C. Purification, characterization, and immunolocalization of a thioredoxin reductase from adult (2004), J. Parasitol., 90, 205-211.
[Rendon 2004] Rendon, J.L.; del Arenal, I.P.; Guevara-Flores, A.; Uribe, A.; Plancarte, A.; Mendoza-Hernandez, G. Purification, characterization and kinetic properties of the multifunctional thioredoxin-glutathione reductase from Taenia crassiceps metacestode (cysticerci) (2004), Mol. Biochem. Parasitol., 133, 61-69.
[Lacey 2006] Lacey, B.M.; Hondal, R.J. Characterization of mitochondrial thioredoxin reductase from C. elegans (2006), Biochem. Biophys. Res. Commun., 346, 629-636.
[Fang 2005] Fang, J.; Lu, J.; Holmgren, A. Thioredoxin reductase is irreversibly modified by curcumin: a novel molecular mechanism for its anticancer activity (2005), J. Biol. Chem., 280, 25284-25290.
[Turanov 2006] Turanov, A.A.; Su, D.; Gladyshev, V.N. Characterization of alternative cytosolic forms and cellular targets of mouse mitochondrial thioredoxin reductase (2006), J. Biol. Chem., 281, 22953-22963.
[Gray 2007] Gray, J.P.; Heck, D.E.; Mishin, V.; Smith, P.J.; Hong, J.Y.; Thiruchelvam, M.; Cory-Slechta, D.A.; Laskin, D.L.; Laskin, J.D. Paraquat increases cyanide-insensitive respiration in murine lung epithelial cells by activating an NAD(P)H: paraquat oxidoreductase: Identification of the enzyme as thioredoxin reductase (2007), J. Biol. Chem., 282, 7939-7949.
[Alkhalfioui 2006] Alkhalfioui, F.; Renard, M.; Montrichard, F. Unique properties of NADP-thioredoxin reductase C in legumes (2006), J. Exp. Bot., 58, 969-978.
[Matsuzaka 2005] Matsuzaka, Y.; Okamoto, K.; Mabuchi, T.; Iizuka, M.; Ozawa, A.; Oka, A.; Tamiya, G.; Kulski, J.K.; Inoko, H. Identification and characterization of novel variants of the thioredoxin reductase 3 new transcript 1 TXNRD3NT1 (2005), Mamm. Genome, 16, 41-49.
[Powis 2006] Powis, G.; Wipf, P.; Lynch, S.M.; Birmingham, A.; Kirkpatrick, D.L. Molecular pharmacology and antitumor activity of palmarumycin-based inhibitors of thioredoxin reductase (2006), Mol. Cancer Ther., 5, 630-636.
[Kang 2006] Kang, H.J.; Hong, S.M.; Kim, B.C.; Park, E.H.; Ahn, K.; Lim, C.J. Effects of heterologous expression of thioredoxin reductase on the level of reactive oxygen species in COS-7 cells (2006), Mol. Cell, 22, 113-118.
[Biterova 2005] Biterova, E.I.; Turanov, A.A.; Gladyshev, V.N.; Barycki, J.J. Crystal structures of oxidized and reduced mitochondrial thioredoxin reductase provide molecular details of the reaction mechanism (2005), Proc. Natl. Acad. Sci. USA, 102, 15018-15023.
[Wang 2007] Wang, X.; Zhang, J.; Xu, T. Cyclophosphamide as a potent inhibitor of tumor thioredoxin reductase in vivo (2007), Toxicol. Appl. Pharmacol., 218, 88-95.
[Omata 2006] Omata, Y.; Folan, M.; Shaw, M.; Messer, R.L.; Lockwood, P.E.; Hobbs, D.; Bouillaguet, S.; Sano, H.; Lewis, J.B.; Wataha, J.C. Sublethal concentrations of diverse gold compounds inhibit mammalian cytosolic thioredoxin reductase (TrxR1) (2006), Toxicol. In Vitro, 20, 882-890.
[Crosley 2007] Crosley, L.K.; Meplan, C.; Nicol, F.; Rundloef, A.K.; Arner, E.S.; Hesketh, J.E.; Arthur, J.R. Differential regulation of expression of cytosolic and mitochondrial thioredoxin reductase in rat liver and kidney (2007), Arch. Biochem. Biophys., 459, 178-188.
[Conterato 2007] Conterato, G.M.; Augusti, P.R.; Somacal, S.; Einsfeld, L.; Sobieski, R.; Torres, J.R.; Emanuelli, T. Effect of lead acetate on cytosolic thioredoxin reductase activity and oxidative stress parameters in rat kidneys (2007), Basic Clin. Pharmacol. Toxicol., 101, 96-100.
[Watson 2008] Watson, W.H.; Heilman, J.M.; Hughes, L.L.; Spielberger, J.C. Thioredoxin reductase-1 knock down does not result in thioredoxin-1 oxidation (2008), Biochem. Biophys. Res. Commun., 368, 832-836.
[Inarrea 2007] Inarrea, P.; Moini, H.; Han, D.; Rettori, D.; Aguilo, I.; Alava, M.A.; Iturralde, M.; Cadenas, E. Mitochondrial respiratory chain and thioredoxin reductase regulate intermembrane Cu,Zn-superoxide dismutase activity: implications for mitochondrial energy metabolism and apoptosis (2007), Biochem. J., 405, 173-179.
[Eckenroth 2007a] Eckenroth, B.E.; Rould, M.A.; Hondal, R.J.; Everse, S.J. Structural and biochemical studies reveal differences in the catalytic mechanisms of mammalian and Drosophila melanogaster thioredoxin reductases (2007), Biochemistry, 46, 4694-4705.
[Eckenroth 2007b] Eckenroth, B.E.; Lacey, B.M.; Lothrop, A.P.; Harris, K.M.; Hondal, R.J. Investigation of the C-terminal redox center of high-Mr thioredoxin reductase by protein engineering and semisynthesis (2007), Biochemistry, 46, 9472-9483.
[Sroka 2007] Sroka, J.; Antosik, A.; Czyz, J.; Nalvarte, I.; Olsson, J.M.; Spyrou, G.; Madeja, Z. Overexpression of thioredoxin reductase 1 inhibits migration of HEK-293 cells (2007), Biol. Cell, 99, 677-687.
[Geisberger 2007] Geisberger, R.; Kiermayer, C.; Hoemig, C.; Conrad, M.; Schmidt, J.; Zimber-Strobl, U.; Brielmeier, M. B- and T-cell-specific inactivation of thioredoxin reductase 2 does not impair lymphocyte development and maintenance (2007), Biol. Chem., 388, 1083-1090.
[Qiu 2008] Qiu, X.; Liu, Z.; Shao, W.Y.; Liu, X.; Jing, D.P.; Yu, Y.J.; An, L.K.; Huang, S.L.; Bu, X.Z.; Huang, Z.S.; Gu, L.Q. Synthesis and evaluation of curcumin analogues as potential thioredoxin reductase inhibitors (2008), Bioorg. Med. Chem., 16, 8035-8041.
[Liu 2008] Liu, Z.; Du, Z.Y.; Huang, Z.S.; Lee, K.S.; Gu, L.Q. Inhibition of thioredoxin reductase by curcumin analogs (2008), Biosci. Biotechnol. Biochem., 72, 2214-2218.
[Mentel 2008] Mentel, M.; Zimorski, V.; Haferkamp, P.; Martin, W.; Henze, K. Protein import into hydrogenosomes of Trichomonas vaginalis involves both N-terminal and internal targeting signals - a case study of thioredoxin reductases (2008), Eukaryot. Cell, 7, 1750-1757.
[Meplan 2007] Meplan, C.; Crosley, L.K.; Nicol, F.; Beckett, G.J.; Howie, A.F.; Hill, K.E.; Horgan, G.; Mathers, J.C.; Arthur, J.R.; Hesketh, J.E. Genetic polymorphisms in the human selenoprotein P gene determine the response of selenoprotein markers to selenium supplementation in a gender-specific manner (the SELGEN study) (2007), FASEB J., 21, 3063-3074.
[Stenbaek 2008] Stenbaek, A.; Hansson, A.; Wulff, R.P.; Hansson, M.; Dietz, K.J.; Jensen, P.E. NADPH-dependent thioredoxin reductase and 2-Cys peroxiredoxins are needed for the protection of Mg-protoporphyrin monomethyl ester cyclase (2008), FEBS Lett., 582, 2773-2778.
[Bondareva 2007] Bondareva, A.A.; Capecchi, M.R.; Iverson, S.V.; Li, Y.; Lopez, N.I.; Lucas, O.; Merrill, G.F.; Prigge, J.R.; Siders, A.M.; Wakamiya, M.; Wallin, S.L.; Schmidt, E.E. Effects of thioredoxin reductase-1 deletion on embryogenesis and transcriptome (2007), Free Radic. Biol. Med., 43, 911-923.
[Arias 2008] Arias, D.G.; Carranza, P.G.; Lujan, H.D.; Iglesias, A.A.; Guerrero, S.A. Immunolocalization and enzymatic functional characterization of the thioredoxin system in Entamoeba histolytica (2008), Free Radic. Biol. Med., 45, 32-39.
[Moskovitz 2007] Moskovitz, J. Prolonged selenium-deficient diet in MsrA knockout mice causes enhanced oxidative modification to proteins and affects the levels of antioxidant enzymes in a tissue-specific manner (2007), Free Radic. Res., 41, 162-171.
[Bacon 2007] Bacon, J.R.; Plumb, G.W.; Howie, A.F.; Beckett, G.J.; Wang, W.; Bao, Y. Dual action of sulforaphane in the regulation of thioredoxin reductase and thioredoxin in human HepG2 and Caco-2 cells (2007), J. Agric. Food Chem., 55, 1170-1176.
[Hintze 2007] Hintze, K.J.; Katoh, Y.; Igarashi, K.; Theil, E.C. Bach1 repression of ferritin and thioredoxin reductase1 is heme-sensitive in cells and in vitro and coordinates expression with heme oxygenase1, beta-globin, and NADP(H) quinone (oxido) reductase1 (2007), J. Biol. Chem., 282, 34365-34371.
[Dammeyer 2008] Dammeyer, P.; Damdimopoulos, A.E.; Nordman, T.; Jimenez, A.; Miranda-Vizuete, A.; Arner, E.S. Induction of cell membrane protrusions by the N-terminal glutaredoxin domain of a rare splice variant of human thioredoxin reductase 1 (2008), J. Biol. Chem., 283, 2814-2821.
[Mura 2007] Mura, P.; Camalli, M.; Bindoli, A.; Sorrentino, F.; Casini, A.; Gabbiani, C.; Corsini, M.; Zanello, P.; Rigobello, M.P.; Messori, L. Activity of rat cytosolic thioredoxin reductase is strongly decreased by trans-[bis(2-amino-5-methylthiazole)tetrachlororuthenate(III)]: first report of relevant thioredoxin reductase inhibition for a ruthenium compound (2007), J. Med. Chem., 50, 5871-5874.
[Cao 2007] Cao, Z.; Bhella, D.; Lindsay, J.G. Reconstitution of the mitochondrial PrxIII antioxidant defence pathway: general properties and factors affecting PrxIII activity and oligomeric state (2007), J. Mol. Biol., 372, 1022-1033.
[Peng 2008] Peng, Z.F.; Lan, L.X.; Zhao, F.; Li, J.; Tan, Q.; Yin, H.W.; Zeng, H.H. A novel thioredoxin reductase inhibitor inhibits cell growth and induces apoptosis in HL-60 and K562 cells (2008), J. Zhejiang Univ. Sci. B, 9, 16-21.
[Huber 2008] Huber, K.; Patel, P.; Zhang, L.; Evans, H.; Westwell, A.D.; Fischer, P.M.; Chan, S.; Martin, S. 2-[(1-methylpropyl)dithio]-1H-imidazole inhibits tubulin polymerization through cysteine oxidation (2008), Mol. Cancer Ther., 7, 143-151.
[Reichheld 2007] Reichheld, J.P.; Khafif, M.; Riondet, C.; Droux, M.; Bonnard, G.; Meyer, Y. Inactivation of thioredoxin reductases reveals a complex interplay between thioredoxin and glutathione pathways in Arabidopsis development (2007), Plant Cell, 19, 1851-1865.
[Yoo 2007] Yoo, M.H.; Xu, X.M.; Carlson, B.A.; Patterson, A.D.; Gladyshev, V.N.; Hatfield, D.L. Targeting thioredoxin reductase 1 reduction in cancer cells inhibits self-sufficient growth and DNA replication (2007), PLoS ONE, 2, e1112.
[Soerensen 2008] Soerensen, J.; Jakupoglu, C.; Beck, H.; Foerster, H.; Schmidt, J.; Schmahl, W.; Schweizer, U.; Conrad, M.; Brielmeier, M. The role of thioredoxin reductases in brain development (2008), PLoS ONE, 3, e1813.
[Lacey 2008] Lacey, B.M.; Eckenroth, B.E.; Flemer, S.; Hondal, R.J. Selenium in thioredoxin reductase: a mechanistic perspective (2008), Biochemistry, 47, 12810-12821.
[Conrad 2009] Conrad, M. Transgenic mouse models for the vital selenoenzymes cytosolic thioredoxin reductase, mitochondrial thioredoxin reductase and glutathione peroxidase 4 (2009), Biochim. Biophys. Acta, 1790, 1575-1585.
[Arner 2009] Arner, E.S. Focus on mammalian thioredoxin reductases--important selenoproteins with versatile functions (2009), Biochim. Biophys. Acta, 1790, 495-526.
[Zhang 2009] Zhang, Z.; Bao, R.; Zhang, Y.; Yu, J.; Zhou, C.Z.; Chen, Y. Crystal structure of Saccharomyces cerevisiae cytoplasmic thioredoxin reductase Trr1 reveals the structural basis for species-specific recognition of thioredoxin (2009), Biochim. Biophys. Acta, 1794, 124-128.
[Du 2009] Du, Y.; Wu, Y.; Cao, X.; Cui, W.; Zhang, H.; Tian, W.; Ji, M.; Holmgren, A.; Zhong, L. Inhibition of mammalian thioredoxin reductase by black tea and its constituents: implications for anticancer actions (2009), Biochimie, 91, 434-444.
[Volonte 2009] Volonte, D.; Galbiati, F. Inhibition of thioredoxin reductase 1 by caveolin 1 promotes stress-induced premature senescence (2009), EMBO Rep., 10, 1334-1340.
[Perez-Ruiz 2009a] Perez-Ruiz, J.M.; Cejudo, F.J. A proposed reaction mechanism for rice NADPH thioredoxin reductase C, an enzyme with protein disulfide reductase activity (2009), FEBS Lett., 583, 1399-1402.
[Eriksson 2009] Eriksson, S.E.; Prast-Nielsen, S.; Flaberg, E.; Szekely, L.; Arner, E.S. High levels of thioredoxin reductase 1 modulate drug-specific cytotoxic efficacy (2009), Free Radic. Biol. Med., 47, 1661-1671.
[Chew 2010] Chew, E.H.; Nagle, A.A.; Zhang, Y.; Scarmagnani, S.; Palaniappan, P.; Bradshaw, T.D.; Holmgren, A.; Westwell, A.D. Cinnamaldehydes inhibit thioredoxin reductase and induce Nrf2: potential candidates for cancer therapy and chemoprevention (2010), Free Radic. Biol. Med., 48, 98-111.
[Greetham 2009] Greetham, D.; Grant, C.M. Antioxidant activity of the yeast mitochondrial one-Cys peroxiredoxin is dependent on thioredoxin reductase and glutathione in vivo (2009), Mol. Cell. Biol., 29, 3229-3240.
[Kirchsteiger 2009] Kirchsteiger, K.; Pulido, P.; Gonzalez, M.; Cejudo, F.J. NADPH thioredoxin reductase C controls the redox status of chloroplast 2-Cys peroxiredoxins in Arabidopsis thaliana (2009), Mol. Plant, 2, 298-307.
[Perez-Ruiz 2009b] Perez-Ruiz, J.M.; Gonzalez, M.; Spinola, M.C.; Sandalio, L.M.; Cejudo, F.J. The quaternary structure of NADPH thioredoxin reductase C is redox-sensitive (2009), Mol. Plant, 2, 457-467.
[Singh 2008] Singh, S.S.; Li, Y.; Ford, O.H.; Wrzosek, C.S.; Mehedint, D.C.; Titus, M.A.; Mohler, J.L. Thioredoxin reductase 1 expression and castration-recurrent growth of prostate cancer (2008), Transl. Oncol., 1, 153-157.
[Hondal 2011] Hondal, R.J.; Ruggles, E.L. Differing views of the role of selenium in thioredoxin reductase (2011), Amino Acids, 41, 73-89.
[Tibodeau 2009] Tibodeau, J.; Benson, L.; Isham, C.; Owen, W.; Bible, K. The anticancer agent chaetocin is a competitive substrate and inhibitor of thioredoxin reductase (2009), Antioxid. Redox Signal., 11, 1097-1106.
[Liu 2009] Liu, Z.B.; Shen, X. Thioredoxin reductase 1 upregulates MCP-1 release in human endothelial cells (2009), Biochem. Biophys. Res. Commun., 386, 703-708.
[Holmgren 2010] Holmgren, A.; Lu, J. Thioredoxin and thioredoxin reductase: current research with special reference to human disease (2010), Biochem. Biophys. Res. Commun., 396, 120-124.
[Turanov 2010a] Turanov, A.A.; Kehr, S.; Marino, S.M.; Yoo, M.H.; Carlson, B.A.; Hatfield, D.L.; Gladyshev, V.N. Mammalian thioredoxin reductase 1: roles in redox homoeostasis and characterization of cellular targets (2010), Biochem. J., 430, 285-293.
[Damdimopoulou 2009] Damdimopoulou, P.E.; Miranda-Vizuete, A.; Arner, E.S.; Gustafsson, J.A.; Damdimopoulos, A.E. The human thioredoxin reductase-1 splice variant TXNRD1_v3 is an atypical inducer of cytoplasmic filaments and cell membrane filopodia (2009), Biochim. Biophys. Acta, 1793, 1588-1596.
[Wagner 2010] Wagner, C.; Sudati, J.H.; Nogueira, C.W.; Rocha, J.B. In vivo and in vitro inhibition of mice thioredoxin reductase by methylmercury (2010), Biometals, 23, 1171-1177.
[Sorrentino 2011] Sorrentino, F.; Karioti, A.; Gratteri, P.; Rigobello, M.P.; Scutari, G.; Messori, L.; Bindoli, A.; Chioccioli, M.; Gabbiani, C.; Bergonzi, M.C.; Bilia, A.R. Hypericins and thioredoxin reductase: Biochemical and docking studies disclose the molecular basis for effective inhibition by naphthodianthrones (2011), Bioorg. Med. Chem., 19, 631-641.
[Machida 2009] Machida, T.; Kato, E.; Ishibashi, A.; Sato, J.; Kawasaki, S.; Niimura, Y.; Honjoh, K.; Miyamoto, T. Expression pattern of a chloroplast NADPH-dependent thioredoxin reductase in Chlorella vulgaris during hardening and its interaction with 2-Cys peroxiredoxin (2009), Biosci. Biotechnol. Biochem., 73, 695-701.
[Javvadi 2010] Javvadi, P.; Hertan, L.; Kosoff, R.; Datta, T.; Kolev, J.; Mick, R.; Tuttle, S.W.; Koumenis, C. Thioredoxin reductase-1 mediates curcumin-induced radiosensitization of squamous carcinoma cells (2010), Cancer Res., 70, 1941-1950.
[Vergara 2010] Vergara, E.; Casini, A.; Sorrentino, F.; Zava, O.; Cerrada, E.; Rigobello, M.P.; Bindoli, A.; Laguna, M.; Dyson, P.J. Anticancer therapeutics that target selenoenzymes: synthesis, characterization, in vitro cytotoxicity, and thioredoxin reductase inhibition of a series of gold(I) complexes containing hydrophilic phosphine ligands (2010), ChemMedChem, 5, 96-102.
[Yang 2010a] Yang, H.; Kang, M.; Guo, X.; Xu, B. Cloning, structural features, and expression analysis of the gene encoding thioredoxin reductase 1 from Apis cerana cerana (2010), Comp. Biochem. Physiol. B, 156, 229-236.
[Carvalho 2011] Carvalho, C.M.; Lu, J.; Zhang, X.; Arner, E.S.; Holmgren, A. Effects of selenite and chelating agents on mammalian thioredoxin reductase inhibited by mercury: implications for treatment of mercury poisoning (2011), FASEB J., 25, 370-381.
[Myers 2009] Myers, J.M.; Myers, C.R. The effects of hexavalent chromium on thioredoxin reductase and peroxiredoxins in human bronchial epithelial cells (2009), Free Radic. Biol. Med., 47, 1477-1485.
[Prast-Nielsen 2010] Prast-Nielsen, S.; Cebula, M.; Pader, I.; Arner, E.S. Noble metal targeting of thioredoxin reductase--covalent complexes with thioredoxin and thioredoxin-related protein of 14 kDa triggered by cisplatin (2010), Free Radic. Biol. Med., 49, 1765-1778.
[Mandal 2010] Mandal, P.K.; Seiler, A.; Perisic, T.; Koelle, P.; Banjac Canak, A.; Foerster, H.; Weiss, N.; Kremmer, E.; Lieberman, M.W.; Bannai, S.; Kuhlencordt, P.; Sato, H.; Bornkamm, G.W.; Conrad, M. System x(c)- and thioredoxin reductase 1 cooperatively rescue glutathione deficiency (2010), J. Biol. Chem., 285, 22244-22253.
[Lo 2009] Lo, Y.C.; Ko, T.P.; Su, W.C.; Su, T.L.; Wang, A.H. Terpyridine-platinum(II) complexes are effective inhibitors of mammalian topoisomerases and human thioredoxin reductase 1 (2009), J. Inorg. Biochem., 103, 1082-1092.
[Kapoor 2009] Kapoor, G.; Banyal, H.S. Glutathione reductase and thioredoxin reductase: novel antioxidant enzymes from Plasmodium berghei (2009), Korean J. Parasitol., 47, 421-424.
[Rigobello 2010] Rigobello, M.P.; Bindoli, A. Mitochondrial thioredoxin reductase purification, inhibitor studies, and role in cell signaling (2010), Methods Enzymol., 474, 109-122.
[Turanov 2010b] Turanov, A.A.; Hatfield, D.L.; Gladyshev, V.N. Characterization of protein targets of mammalian thioredoxin reductases (2010), Methods Enzymol., 474, 245-254.
[Yan 2009] Yan, C.; Shieh, B.; Reigan, P.; Zhang, Z.; Colucci, M.A.; Chilloux, A.; Newsome, J.J.; Siegel, D.; Chan, D.; Moody, C.J.; Ross, D. Potent activity of indolequinones against human pancreatic cancer: identification of thioredoxin reductase as a potential target (2009), Mol. Pharmacol., 76, 163-172.
[Hudson 2010] Hudson, A.L.; Sotirchos, I.M.; Davey, M.W. Substrate specificity of the mitochondrial thioredoxin reductase of the parasitic nematode Haemonchus contortus (2010), Parasitol. Res., 107, 487-493.
[Lepistoe 2009] Lepistoe, A.; Kangasjaervi, S.; Luomala, E.M.; Brader, G.; Sipari, N.; Keraenen, M.; Keinaenen, M.; Rintamaeki, E. Chloroplast NADPH-thioredoxin reductase interacts with photoperiodic development in Arabidopsis (2009), Plant Physiol., 149, 1261-1276.
[Jacquot 2009] Jacquot, J.P.; Eklund, H.; Rouhier, N.; Schuermann, P. Structural and evolutionary aspects of thioredoxin reductases in photosynthetic organisms (2009), Trends Plant Sci., 14, 336-343.
[Kapoor 2011] Kapoor, G.; Banyal, H. Purification and characterization of Plasmodium berghei thioredoxin reductase (2011), Asian-australas. J. Anim. Sci., 5, 145-152.
[Snider 2010] Snider, G.; Grout, L.; Ruggles, E.L.; Hondal, R.J. Methaneseleninic acid is a substrate for truncated mammalian thioredoxin reductase: implications for the catalytic mechanism and redox signaling (2010), Biochemistry, 49, 10329-10338.
[Oliveira 2010] Oliveira, M.A.; Discola, K.F.; Alves, S.V.; Medrano, F.J.; Guimaraes, B.G.; Netto, L.E. Insights into the specificity of thioredoxin reductase-thioredoxin interactions. A structural and functional investigation of the yeast thioredoxin system (2010), Biochemistry, 49, 3317-3326.
[Wulff 2011] Wulff, R.P.; Lundqvist, J.; Rutsdottir, G.; Hansson, A.; Stenbaek, A.; Elmlund, D.; Elmlund, H.; Jensen, P.E.; Hansson, M. The activity of barley NADPH-dependent thioredoxin reductase C is independent of the oligomeric state of the protein: tetrameric structure determined by cryo-electron microscopy (2011), Biochemistry, 50, 3713-3723.
[Yuan 2010] Yuan, L.; Kim, H. Characterization of human cytosolic thioredoxin reductase by site-specific mutagenesis (2010), Bull. Korean Chem. Soc., 31, 3515-3516.
[Rackham 2011] Rackham, O.; Shearwood, A.M.; Thyer, R.; McNamara, E.; Davies, S.M.; Callus, B.A.; Miranda-Vizuete, A.; Berners-Price, S.J.; Cheng, Q.; Arner, E.S.; Filipovska, A. Substrate and inhibitor specificities differ between human cytosolic and mitochondrial thioredoxin reductases: Implications for development of specific inhibitors (2011), Free Radic. Biol. Med., 50, 689-699.
[de Freitas 2011] de Freitas, A.S.; Rocha, J.B. Diphenyl diselenide and analogs are substrates of cerebral rat thioredoxin reductase: a pathway for their neuroprotective effects (2011), Neurosci. Lett., 503, 1-5.
[Qin 2015] Qin, H.; Liang, W.; Xu, Z.; Ye, F.; Li, X.; Zhong, L. Mechanistic insights into the inhibitory effects of palmitoylation on cytosolic thioredoxin reductase and thioredoxin (2015), Biochimie, 110, 25-35 .
[Parrilha 2014] Parrilha, G.L.; Ferraz, K.S.; Lessa, J.A.; de Oliveira, K.N.; Rodrigues, B.L.; Ramos, J.P.; Souza-Fagundes, E.M.; Ott, I.; Beraldo, H. Metal complexes with 2-acetylpyridine-N(4)-orthochlorophenylthiosemicarbazone cytotoxicity and effect on the enzymatic activity of thioredoxin reductase and glutathione reductase (2014), Eur. J. Med. Chem., 84, 537-544 .
[Bernal-Bayard 2014] Bernal-Bayard, P.; Ojeda, V.; Hervas, M.; Cejudo, F.J.; Navarro, J.A.; Velazquez-Campoy, A.; Perez-Ruiz, J.M. Molecular recognition in the interaction of chloroplast 2-Cys peroxiredoxin with NADPH-thioredoxin reductase C (NTRC) and thioredoxin x (2014), FEBS Lett., 588, 4342-4347 .
[Wang 2013] Wang, P.; Wu, Y.; Li, X.; Ma, X.; Zhong, L. Thioredoxin and thioredoxin reductase control tissue factor activity by thiol redox-dependent mechanism (2013), J. Biol. Chem., 288, 3346-3358 .
[Perez-Ruiz 2014] Perez-Ruiz, J.; Guinea, M.; Puerto-Galan, L.; Cejudo, F. NADPH thioredoxin reductase C is involved in redox regulation of the Mg-chelatase I subunit in Arabidopsis thaliana chloroplasts (2014), Mol. Plant, 7, 1252-1255 .
[Tamaki 2015] Tamaki, S.; Maruta, T.; Sawa, Y.; Shigeoka, S.; Ishikawa, T. Biochemical and physiological analyses of NADPH-dependent thioredoxin reductase isozymes in Euglena gracilis (2015), Plant Sci., 236, 29-36 .
[Kirkensgaard 2014] Kirkensgaard, K.; Hagglund, P.; Shahpiri, A.; Finnie, C.; Henriksen, A.; Svensson, B. A novel twist on molecular interactions between thioredoxin and nicotinamide adenine dinucleotide phosphate-dependent thioredoxin reductase (2014), Proteins, 82, 607-619 .
[Ren 2018] Ren, X.; Zou, L.; Lu, J.; Holmgren, A. Selenocysteine in mammalian thioredoxin reductase and application of ebselen as a therapeutic (2018), Free Radic. Biol. Med., 127, 238-247 .
[Cao 2020] Cao, X.; Lilla, S.; Cao, Z.; Pringle, M.A.; Oka, O.B.V.; Robinson, P.J.; Szmaja, T.; van Lith, M.; Zanivan, S.; Bulleid, N.J. The mammalian cytosolic thioredoxin reductase pathway acts via a membrane protein to reduce ER-localised proteins (2020), J. Cell Sci., 133, jcs241976 .
[Gonzalez 2019] Gonzalez, M.; Delgado-Requerey, V.; Ferrandez, J.; Serna, A.; Cejudo, F.J. Insights into the function of NADPH thioredoxin reductase C (NTRC) based on identification of NTRC-interacting proteins in vivo (2019), J. Exp. Bot., 70, 5787-5798 .
[Nikkanen 2019] Nikkanen, L.; Guinea Diaz, M.; Toivola, J.; Tiwari, A.; Rintamaeki, E. Multilevel regulation of non-photochemical quenching andstate transitions by chloroplast NADPH-dependent thioredoxin reductase (2019), Physiol. Plant., 166, 211-225 .
[Cejudo 2021] Cejudo, F.J.; Gonzalez, M.C.; Perez-Ruiz, J.M. Redox regulation of chloroplast metabolism (2021), Plant Physiol., 186, 9-21 .
[Kameritsch 2021] Kameritsch, P.; Singer, M.; Nuernbergk, C.; Rios, N.; Reyes, A.M.; Schmidt, K.; Kirsch, J.; Schneider, H.; Mueller, S.; Pogoda, K.; Cui, R.; Kirchner, T.; de Wit, C.; Lange-Sperandio, B.; Pohl, U.; Conrad, M.; Radi, R.; Beck, H. The mitochondrial thioredoxin reductase system (TrxR2) in vascular endothelium controls peroxynitrite levels and tissue integrity (2021), Proc. Natl. Acad. Sci. USA, 118, e1921828118 .